CMP-N-acylneuraminate
KEGG compound C01064

Properties:
- Formula: C19H28N4O16PR

Reactions:
- CMP-N-acylneuraminate + H2O <=> CMP + N-Acylneuraminate (R02598, EC 3.1.4.40)
- CTP + N-Acylneuraminate <=> Diphosphate + CMP-N-acylneuraminate (R02599, EC 2.7.7.43)

Comment:
- Generic compound in reaction hierarchy
- R = CH3
- R = CH2OH

Cross-references:
- PubChem: 4303
- ChEBI: 16788
